Organism: Escherichia coli K-12 MG1655
Source: ECMDB

Proteins:
1-acyl-sn-glycerol-3-phosphate acyltransferase (plsC, b3018, P26647); Acyl carrier protein (acpP, b1094, P0A6A8); CDP-diacylglycerol--glycerol-3-phosphate 3-phosphatidyltransferase (pgsA, b1912, P0ABF8); Cardiolipin synthase (cls, b1249, P0A6H8); Glycerol-3-phosphate acyltransferase (plsB, b4041, P0A7A7); Glycerol-3-phosphate dehydrogenase [NAD(P)+] (gpsA, b3608, P0A6S7); Phosphatidate cytidylyltransferase (cdsA, b0175, P0ABG1); Phosphatidylglycerophosphatase A (pgpA, b0418, P18200); Phosphatidylglycerophosphatase B (pgpB, b1278, P0A924); Putative cardiolipin synthase ybhO (ybhO, b0789, P0AA84)

Metabolites:
CDP-DG(19:iso/19:iso); CL(19:iso/19:iso/19:iso/19:iso); Coenzyme A; Cytidine monophosphate; Cytidine triphosphate; DG(19:1(9Z)/18:1(9Z)/0:0); DG(19:iso/19:iso/0:0); Dihydroxyacetone phosphate; Glycerol; Glycerol 3-phosphate; Hydrogen ion; LPA(18:1(9Z)/0:0); NADP; NADPH; Octadecenoyl-CoA (N-C18:1CoA); PG(19:iso/19:iso); PGP(19:iso/19:iso); Phosphate; Pyrophosphate; Stearoyl-CoA; Water

Reactions of these enzymes among the pathway's metabolites:
1. Dihydroxyacetone phosphate + Hydrogen Ion + NADPH => NADP + Glycerol 3-phosphate; enzyme: Glycerol-3-phosphate dehydrogenase [NAD(P)+] (gpsA)
2. 2 DG(19:iso/19:iso/0:0) + Cytidine triphosphate + Hydrogen Ion => 2 CDP-DG(19:iso/19:iso) + Pyrophosphate; enzyme: Phosphatidate cytidylyltransferase (cdsA)

Pathway: phospholipid biosynthesis (CL(19:iso/19:iso/19:iso/19:iso)) (PW002009)